SPATA31G1 (Homo sapiens): relations recorded in Comparative Toxicogenomics Database
Gene-to-gene relations here were derived automatically, often by joining two papers through a shared chemical. They need not mean that one gene acts on the other.

SPATA31G1 has its state changed by CXCL8 [PMID 25435355, 28238931]; HSPA1A [PMID 25435355, 31730894].
SPATA31G1 is affected by (-)-epigallocatechin 3-gallate [PMID 22079256]; aflatoxin B1 [PMID 27153756]; aristolochic acid A [PMID 33212167]; benzo[a]pyrene [PMID 25435355, 27901495]; folic acid [PMID 21867686]; potassium chromate [PMID 22079256].